MNXR149286: mycothiol:NADP+ oxidoreductase

Reaction: H(+) (MNXM1) + Mycothione (MNXM732150) + NADPH (MNXM738702) = NADP(+) (MNXM5) + 2 mycothiol (MNXM726899)
Mass and charge balanced.
Compounds:
- H(+) (MNXM1; mnx:PROTON), H, charge 1, SMILES [H+]
- Mycothione (MNXM732150; keggC:C11502), C34H58N4O24S2, charge 0, SMILES CC(=O)N[C@@H](CSSC[C@H](NC(C)=O)C(=O)N[C@@H]1[C@@H](OC2[C@H](O)[C@H](O)[C@@H](O)[C@H](O)[C@H]2O)O[C@H](CO)[C@@H](O)[C@@H]1O)C(=O)NC1[C@@H](O[C@@H]2[C@H](O)[C@H](O)[C@@H](O)[C@H](O)[C@H]2O)O[C@H](CO)[C@@H](O)[C@@H]1O
- NADPH (MNXM738702; chebi:57783), C21H26N7O17P3, charge -4, SMILES NC(=O)C1=CN([C@@H]2O[C@H](COP(=O)([O-])OP(=O)([O-])OC[C@H]3O[C@@H](N4C=NC5=C4N=CN=C5N)[C@H](OP(=O)([O-])[O-])[C@@H]3O)[C@@H](O)[C@H]2O)C=CC1
- NADP(+) (MNXM5; chebi:58349), C21H25N7O17P3, charge -3, SMILES NC(=O)C1=CC=C[N+]([C@@H]2O[C@H](COP(=O)([O-])OP(=O)([O-])OC[C@H]3O[C@@H](N4C=NC5=C4N=CN=C5N)[C@H](OP(=O)([O-])[O-])[C@@H]3O)[C@@H](O)[C@H]2O)=C1
- mycothiol (MNXM726899; chebi:16768), C17H30N2O12S, charge 0, SMILES CC(=O)N[C@@H](CS)C(=O)N[C@H]1[C@@H](O[C@@H]2[C@H](O)[C@H](O)[C@@H](O)[C@H](O)[C@H]2O)O[C@H](CO)[C@@H](O)[C@@H]1O
EC numbers: 1.8.1.15 (mycothione reductase)

The same reaction in each source database:
- KEGG R05716 (mycothiol:NADP+ oxidoreductase): 2 Mycothiol + NADP+ <=> Mycothione + NADPH + H+
